Pathway: Siderophore biosynthesis
Organism: Hordeum vulgare (Barley)

Class: Siderophore biosynthesis

Member: Deoxymugineic acid synthase 1, gene DMAS1, UniProt Q0PCF4, EC 1.1.1.285
  2'-deoxymugineate + NAD(+) = 3''-deamino-3''-oxonicotianamine + NADH + H(+) [RHEA:16141] PMID:16667646, PMID:16926158
  2'-deoxymugineate + NADP(+) = 3''-deamino-3''-oxonicotianamine + NADPH + H(+) [RHEA:16137] PMID:16667646, PMID:16926158
  Function: Catalyzes the reduction of a 3''-keto intermediate during the biosynthesis of 2'-deoxymugineic acid (DMA) from L-Met. Involved in the formation of phytosiderophores (MAs) belonging to the mugineic acid family and required to acquire iron.
  Evidence for the pathway: experimental (PMID:16926158)
